VTC2 cycle

Organisms with evidence: Arabidopsis thaliana
Source: PlantCyc 17.0

Reactions in order:
1. GDP-β-L-galactose + α-D-mannose 1-phosphate => GDP-α-D-mannose + β-L-galactose 1-phosphate (EC 2.7.7.69; RXN4FS-12)
   enzyme: GDP-L-galactose:hexose-1-phosphate guanylyltransferase [Arabidopsis thaliana], encoded by VTC2 (AT4G26850); evidence: PMID 17877701. Note: Two genes, VTC2 and VTC5, in the Arabidopsis genome encode the GDP-L-galactose phosphorylase enzyme for ascorbate biosynthesis. VTC5 is generally expressed at a 100- to 1000-fold lower level than VTC2. VTC5 knockout mutants retain 80% of the wild-type ascorbate level suggesting VTC2 is the major isozyme. Double mutants of VTC2 VTC5 show growth arrest upon germination indicating that both enzymes are necessary for ascorbate biosynthesis.
   follows step 2
2. GDP-α-D-mannose => GDP-β-L-galactose (EC 5.1.3.18; RXN-7772)
   enzyme: GDP-L-gulose-3"-epimerase [Arabidopsis thaliana], encoded by AT5G28840; evidence: PMID 11752432, 12954627, 16366586. Note: GDP-D-mannose-3",5"-epimerase has been purified from Arabidopsis cell culture. The GDP-D-mannose 3",5"-epimerase isolated from Arabidopsis thaliana is a homodimeric enzyme which catalyzes the reversible epimerization of GDP-D-mannose to GDP-L-galactose, a step preceding the committed step of ascorbate biosynthesis. The gene encoding this protein has been isolated and heterologously expressed in E. coli. The recombinant protein interacts with the bacterial Hsp70 chaperone, DnaK. This result corroborates the earlier observation that the native protein purified from Arabidopsis cell suspensions co-purifies with a 70 kDa chaperone (encoded by gene AT3G09440). It has been suggested that this protein interaction with the chaperone might be a requirement for full activity. In depth study of the reaction catalyzed by the enzyme showed that at least two distinct epimerization products were obtained: GDP-L-galactose and GDP-L-gulose. Using the purified recombinant enzyme the ratio of GDP-D-mannose:GDP-L-galactose:GDP-L-gulose was 1:0.4:0.2 at equilibrium. This ratio became 1:0.4:1.1 when the crude recombinant enzyme was used. The protein has recently been crystallized.
   enzyme: GDP-L-gulose-3''-epimerase [Oryza sativa], encoded by GME; evidence: PMID 16413588. Note: The rice gene GME encodes a polypeptide containing NAD-binding motifs of genes from the epimerase/dehydratase family: GxxGxxG and YxxxK. The gene was expressed in E. coli and demonstrated to encode for a protein with GDP-D-mannose 3",5"-epimerase activity. The purified protein catalyzes the conversion of GDP-D-mannose into two distinct products: GDP-L-gulose and GDP-L-galactose. The equilibrium ratios of GDP-D-mannose, GDP-L-galactose and GDP-L-gulose are approximately 75%, 25% and 5%, respectively. This enzyme is assumed to be involved in ascorbate biosynthesis although genetic evidence remains to be obtained to confirm the assertion. The maximum activity of the enzyme was observed at pH 7.5-8.0 in the absence of NAD+. The optimal pH shifted to 8.0-8.5 when NAD+ was present. Similarly, the optimal temperature shifted from 20ºC to 25ºC in the absence and presence of NAD+, respectively.

Genes (3): VTC2, AT5G28840, GME

Identifier: PWY4FS-12
Pathway class: Sugar Derivative Degradation
Linked pathways: GDP-α-D-mannose -> L-ascorbate biosynthesis II (plants, L-gulose pathway); GDP-β-L-gulose -> L-ascorbate biosynthesis II (plants, L-gulose pathway); β-L-galactose 1-phosphate -> L-ascorbate biosynthesis I (plants, L-galactose pathway)
Expected taxonomic range: Viridiplantae
References: PMID 17485667, 9620799, 12954627, 17950389, 18824398, 17462988, 17877701

Summary:
Ascorbate (vitamin C) is an important antioxidant and an enzyme cofactor. Higher plants and higher animals (but not humans) can synthesize ascorbate. Plants provide the major dietary vitamin C source for humans. The plant ascorbate biosynthesis pathways have only been recently proposed. They differ from what was found in mammals. About the different routes of ascorbate biosynthesis in plants: The existence of alternative routes in plants and the contribution of each route to ascorbate biosynthesis in vivo have been under debate. Wheeler et al originally proposed a so called linear L-galactose pathway (see L-ascorbate biosynthesis I (L-galactose pathway)) that will require PMI (phosphomannose isomerase), PMM (phosphomannomutase) and VTC1 (GDP-D-mannose pyrophosphorylase) among the others [PMID 9620799]. The failure of detecting PMI activity in many plants in the past has prompted the search for alternative routes and the subsequent proposal of the L-gulose pathway (see L-ascorbate biosynthesis II (L-gulose pathway)) [PMID 12954627], VTC2 cycle (depicted here) [PMID 17485667], and extended VTC2 cycle (see extended VTC2 cycle) [PMID 17950389]. However, the recent detection of PMI activity in Arabidopsis, the lower ascorbate contents observed in a PMI silencing line of tobacco, and conversely the higher ascorbate contents obtained in a PMI over-expressing line, and the lower ascorbate levels in the Arabidopsis VTC1 mutants all argue in favor of the linear L-galactose pathway (reviewed in [PMID 18824398]). Another controversial is on VTC2/VTC5. Two activities of VTC2 have been reported, GDP-L-galactose phosphorylase and GDP-L-galactose: hexose-1-P guanylyltransferase. One study suggested the major activity of VTC2 being the guanylyltransferase activity [PMID 17485667], whereas another study suggested phosphorylase being the major activity of VTC2 [PMID 17462988]. The guanylyltransferase activity is critical for the VTC2 cycle and the extended VTC2 cycle. Nonetheless, both activities lead to the formation of L-galactose-1-P, an intermediate in the L-galactose pathway. Arabidopsis double mutants of VTC2/VTC5 are seedling lethal, which can be rescued by supplementation with L-galactose [PMID 17877701]. It demonstrates that the L-galactose pathway is a critical source of ascorbate, at least in Arabidopsis. The extended VTC2 cycle, includes an extra yet unidentified enzyme in comparison with the VTC2 cycle. The putative GDP-D-mannose 2"-epimerase catalyzes the reversible conversion of GDP-D-glucose to GDP-D-mannose. GDP-D-glucose, that can be formed by VTC2, strongly inhibits the GDP-D-mannose 3",5"-epimerase, another enzyme in the VTC2 cycle. Thus, the conversion of the "toxic" GDP-D-glucose by the extended VTC2 cycle puts the pathway in favor over the original VTC2 cycle (reviewed in [PMID 17950389]). In addition, the extended VTC2 cycle can make direct use of D-glucose-1-P which is derived from photosynthesis. The intermediate GDP-sugars in ascorbate biosynthesis are also substrates for cell wall polysaccharides and protein glycosylation.
